Causal activity model. Organism: Saccharomyces cerevisiae S288C.

1. centromeric DNA binding, enabled by PIF1 [direct assay: PMID 30442759]
   happens during: mitotic S phase [PMID 30442759]
2. centromeric DNA binding, enabled by RRM3 [direct assay: PMID 30442759]
   happens during: mitotic S phase [PMID 30442759]

Gene products: PIF1, RRM3

Model: Two Pif1 Family DNA Helicases bind centromeres